MNXR113311: (3S)-2,3-epoxy-2,3-dihydrosqualene mutase (cyclizing, beta-seco-amyrin-forming)

Reaction: beta-seco-amyrin = (S)-2,3-epoxysqualene
Mass and charge balanced.
Compounds:
- beta-seco-amyrin (MNXM5075; chebi:63466), C30H50O, charge 0, SMILES CC1=CC[C@H]2C(C)(C)[C@@H](O)CC[C@]2(C)[C@H]1CCC1=C(C)CC[C@@]2(C)CCC(C)(C)C[C@@H]12
- (S)-2,3-epoxysqualene (MNXM727928; chebi:15441), C30H50O, charge 0, SMILES CC(C)=CCC/C(C)=C/CC/C(C)=C/CC/C=C(\C)CC/C=C(\C)CC[C@@H]1OC1(C)C
EC numbers: 5.4.99.54 (beta-seco-amyrin synthase)

The same reaction in each source database:
- KEGG R09914 ((3S)-2,3-epoxy-2,3-dihydrosqualene mutase (cyclizing, beta-seco-amyrin-forming)): (S)-2,3-Epoxysqualene <=> beta-seco-Amyrin
- MetaCyc RXN-12846: (3S)-2,3-epoxy-2,3-dihydrosqualene => beta-seco-amyrin
- Rhea 31879: (S)-2,3-epoxysqualene = beta-seco-amyrin
- ModelSEED rxn16752 ((3S)-2,3-epoxy-2,3-dihydrosqualene mutase (cyclizing, beta-seco-amyrin-forming); R09914; beta-seco-amyrin synthase): Squalene 2,3-oxide = beta-seco-Amyrin
- ModelSEED rxn37830 (RXNQT-4182.c): Squalene 2,3-oxide = beta-seco-amyrin
